Paper: PMC6459306
Pathway figure: Schematic model illustrating the role of Kir4.1/Kir5.1 in mediating the effect of dietary K+ intake on NaCl cotransporter (NCC) activity and how ion transport is altered in the response to dietary K+ intake to mediate sodium and potassium homeostasis
